SynGO synapse annotation of Rac3
Organism: Mus musculus
Type: Gene Ontology causal activity model
Rationale: Figure 3: overexpression of GFP-Rac3 showed localization to dendritic shaft and spines (co-localizatoin with endogenous Homer) in 4DIV hippocampal neurons. Figure 4: double knockout of Rac1 and Rac3 leads to severely impaired postsynapse formation in 4DIV hippocampal neurons, which could be rescued by overexpression of either GFP-Rac3 or GFP-Rac1. authors summarise; "The re-expression of either GTPase significantly and strongly increased the size of mushroom spines, as detected by measuring the area of their heads (Fig 4D): Rac1 and Rac3 expression induced a 3.3-fold (P < 0.001) and 5.4-fold (P < 0.001) increase in average spine head area respectively, compared to the average spine head area for the few spines formed by the double KO neurons. Interestingly, as already observed after overexpressing either GTPase in the WT neurons, Rac3 has a stronger effect compared to Rac1 on the size of the spines. In the case of re-expression of the Rac3 GTPase in double KO cells the effects were more evident compared to its overexpression in WT cells that express endogenous Rac3. The increase of the mean spine head area induced by Rac3 was 1.6-fold that induced by the re-expression of Rac1 (P < 0.001). Altogether these data indicate that the re-expression of either Rac1 or Rac3 was sufficient to re-establish the formation of dendritic spines, and that Rac3 promoted the formation of larger spines.". Experimental description: The Rac1/3 double knockout in mice was followed by overexpression of either Rac1 and Rac3. The exact sequences are of GFP-Rac1 and GFP-Rac3 are not shown, but are assumed to be mouse sequences.
Gene products: Rac3

Annotated activities:
1. activity of Rac3 [cell-based assay, confocal microscopy, over expression analysis: PMID 31369617]
   part of: regulation of postsynapse assembly (occurs in glutamatergic synapse (part of hippocampal formation)) [PMID 31369617]